Enzyme: N-succinylarginine dihydrolase
EC 3.5.3.23
Class: Hydrolases > Acting on carbon-nitrogen bonds, other than peptide bonds > In linear amidines
Systematic name: N2-succinyl-L-arginine iminohydrolase (decarboxylating)
Also called: N2-succinylarginine dihydrolase; arginine succinylhydrolase; SADH; AruB; AstB; 2-N-succinyl-L-arginine iminohydrolase (decarboxylating)

## Reaction
N2-succinyl-L-arginine + 2 H2O = N2-succinyl-L-ornithine + 2 NH3 + CO2

## Reactions in KEGG
N2-Succinyl-L-arginine + 2 H2O <=> N2-Succinyl-L-ornithine + CO2 + 2 Ammonia (R04189)

## Substrates
N2-succinyl-L-arginine; H2O

## Products
N2-succinyl-L-ornithine; NH3; CO2

## Pathways
Arginine and proline metabolism (map00330)
Metabolic pathways (map01100)

## Comment
Arginine, N2-acetylarginine and N2-glutamylarginine do not act as substrates [3]. This is the second enzyme in the arginine succinyltransferase (AST) pathway for the catabolism of arginine [1]. This pathway converts the carbon skeleton of arginine into glutamate, with the concomitant production of ammonia and conversion of succinyl-CoA into succinate and CoA. The five enzymes involved in this pathway are EC 2.3.1.109 (arginine N-succinyltransferase), EC 3.5.3.23 (N-succinylarginine dihydrolase), EC 2.6.1.81 (succinylornithine transaminase), EC 1.2.1.71 (succinylglutamate-semialdehyde dehydrogenase) and EC 3.5.1.96 (succinylglutamate desuccinylase).

## Orthologs
succinylarginine dihydrolase (astB, K01484): E. coli astB

## History
EC 3.5.3.23 created 2006

## References
Schneider BL et al. Arginine catabolism and the arginine succinyltransferase pathway in Escherichia coli. J Bacteriol 180:4278-86 (1998) PMID:9696779
Tocilj A et al. Crystal structure of N-succinylarginine dihydrolase AstB, bound to substrate and product, an enzyme from the arginine catabolic pathway of Escherichia coli. J Biol Chem 280:15800-8 (2005) PMID:15703173
Vander Wauven C and Stalon V. Occurrence of succinyl derivatives in the catabolism of arginine in Pseudomonas cepacia. J Bacteriol 164:882-6 (1985) PMID:2865249
Cunin R et al. Biosynthesis and metabolism of arginine in bacteria. Microbiol Rev 50:314-52 (1986) PMID:3534538
Itoh Y. Cloning and characterization of the aru genes encoding enzymes of the catabolic arginine succinyltransferase pathway in Pseudomonas aeruginosa. J Bacteriol 179:7280-90 (1997) PMID:9393691
